Cellulose degradation: steps and enzymes across species

Class: Glycan metabolism. Curated in 37 organisms.

Members:
- Probable beta-glucosidase A (EC 3.2.1.21), 10 proteins: Hydrolysis of terminal, non-reducing beta-D-glucosyl residues with release of beta-D-glucose.
- Probable beta-glucosidase I (EC 3.2.1.21), 9 proteins: Hydrolysis of terminal, non-reducing beta-D-glucosyl residues with release of beta-D-glucose.
- Probable beta-glucosidase btgE (EC 3.2.1.21), 8 proteins: Hydrolysis of terminal, non-reducing beta-D-glucosyl residues with release of beta-D-glucose.
- Probable beta-glucosidase M (EC 3.2.1.21), 8 proteins: Hydrolysis of terminal, non-reducing beta-D-glucosyl residues with release of beta-D-glucose.
- Probable beta-glucosidase H (EC 3.2.1.21), 7 proteins: Hydrolysis of terminal, non-reducing beta-D-glucosyl residues with release of beta-D-glucose.
- Probable beta-glucosidase F (EC 3.2.1.21), 7 proteins: Hydrolysis of terminal, non-reducing beta-D-glucosyl residues with release of beta-D-glucose.
- Probable beta-glucosidase E (EC 3.2.1.21), 6 proteins: Hydrolysis of terminal, non-reducing beta-D-glucosyl residues with release of beta-D-glucose.
- Probable beta-glucosidase G (EC 3.2.1.21), 5 proteins: Hydrolysis of terminal, non-reducing beta-D-glucosyl residues with release of beta-D-glucose.
- Probable beta-glucosidase L (EC 3.2.1.21), 5 proteins: Hydrolysis of terminal, non-reducing beta-D-glucosyl residues with release of beta-D-glucose.
- Cellobiose phosphorylase (EC 2.4.1.20), 5 proteins: D-cellobiose + phosphate = alpha-D-glucose 1-phosphate + D-glucose
- Probable beta-glucosidase J (EC 3.2.1.21), 4 proteins: Hydrolysis of terminal, non-reducing beta-D-glucosyl residues with release of beta-D-glucose.
- Probable beta-glucosidase D (EC 3.2.1.21), 4 proteins: Hydrolysis of terminal, non-reducing beta-D-glucosyl residues with release of beta-D-glucose.
- Beta-glucosidase (EC 3.2.1.21), 4 proteins: Hydrolysis of terminal, non-reducing beta-D-glucosyl residues with release of beta-D-glucose.
- Beta-glucosidase A (EC 3.2.1.21), 3 proteins: Hydrolysis of terminal, non-reducing beta-D-glucosyl residues with release of beta-D-glucose.
- Endoglucanase C (EC 3.2.1.4), 3 proteins: Endohydrolysis of (1->4)-beta-D-glucosidic linkages in cellulose, lichenin and cereal beta-D-glucans.
- Probable beta-glucosidase K (EC 3.2.1.21), 3 proteins: Hydrolysis of terminal, non-reducing beta-D-glucosyl residues with release of beta-D-glucose.
- Beta-glucosidase 1 (EC 3.2.1.21), 2 proteins: Hydrolysis of terminal, non-reducing beta-D-glucosyl residues with release of beta-D-glucose.
- Endoglucanase 1 (EC 3.2.1.4), 2 proteins: Endohydrolysis of (1->4)-beta-D-glucosidic linkages in cellulose, lichenin and cereal beta-D-glucans.
- Probable beta-glucosidase C (EC 3.2.1.21), 2 proteins: Hydrolysis of terminal, non-reducing beta-D-glucosyl residues with release of beta-D-glucose.
- 1,4-beta-D-glucan glucohydrolase (EC 3.2.1.74, 3.2.1.21), 2 proteins: Hydrolysis of (1->4)-linkages in (1->4)-beta-D-glucans, to remove successive glucose units.; Hydrolysis of terminal, non-reducing beta-D-glucosyl residues with release of beta-D-glucose.
- Cellodextrin phosphorylase (EC 2.4.1.49), 2 proteins: [(1->4)-beta-D-glucosyl](n) + phosphate = [(1->4)-beta-D-glucosyl](n-1) + alpha-D-glucose 1-phosphate
- Beta-glucosidase cel3A (EC 3.2.1.21), 2 proteins: Hydrolysis of terminal, non-reducing beta-D-glucosyl residues with release of beta-D-glucose.
- Cellobionic acid phosphorylase (EC 2.4.1.321), 2 proteins: 4-O-beta-D-glucopyranosyl-D-gluconate + phosphate = D-gluconate + alpha-D-glucose 1-phosphate
- Endoglucanase D (EC 3.2.1.4), 2 proteins: Endohydrolysis of (1->4)-beta-D-glucosidic linkages in cellulose, lichenin and cereal beta-D-glucans.
- Beta-glucosidase 2 (EC 3.2.1.21), 1 protein: Hydrolysis of terminal, non-reducing beta-D-glucosyl residues with release of beta-D-glucose.
- Beta-glucosidase A-3 (EC 3.2.1.21), 1 protein: Hydrolysis of terminal, non-reducing beta-D-glucosyl residues with release of beta-D-glucose.
- Thermostable beta-glucosidase B (EC 3.2.1.21), 1 protein: Hydrolysis of terminal, non-reducing beta-D-glucosyl residues with release of beta-D-glucose.
- Cellulase/esterase CelE (EC 3.2.1.4, 3.1.1.-, 3.1.1.72), 1 protein: Endohydrolysis of (1->4)-beta-D-glucosidic linkages in cellulose, lichenin and cereal beta-D-glucans.; Deacetylation of xylans and xylo-oligosaccharides.
- Beta-glucosidase B (EC 3.2.1.21), 1 protein: Hydrolysis of terminal, non-reducing beta-D-glucosyl residues with release of beta-D-glucose.
- Beta-glucosidase C (EC 3.2.1.21), 1 protein: Hydrolysis of terminal, non-reducing beta-D-glucosyl residues with release of beta-D-glucose.
- Probable beta-glucosidase N (EC 3.2.1.21), 1 protein: Hydrolysis of terminal, non-reducing beta-D-glucosyl residues with release of beta-D-glucose.
- Probable beta-glucosidase O (EC 3.2.1.21), 1 protein: Hydrolysis of terminal, non-reducing beta-D-glucosyl residues with release of beta-D-glucose.
- Probable beta-glucosidase ARB_05654 (EC 3.2.1.21), 1 protein: Hydrolysis of terminal, non-reducing beta-D-glucosyl residues with release of beta-D-glucose.
- Lytic polysaccharide monooxygenase NCU01050 (EC 1.14.99.56), 1 protein: [(1->4)-beta-D-glucosyl]n+m + reduced acceptor + O2 = 4-dehydro-beta-D-glucosyl-[(1->4)-beta-D-glucosyl]n-1 + [(1->4)-beta-D-glucosyl]m + acceptor + H2O.
- Glycoside hydrolase CelB (EC 3.2.1.4, 3.2.1.8), 1 protein: Endohydrolysis of (1->4)-beta-D-glucosidic linkages in cellulose, lichenin and cereal beta-D-glucans.; Endohydrolysis of (1->4)-beta-D-xylosidic linkages in xylans.
- Multifunctional glycoside hydrolase (EC 3.2.1.21, 3.2.1.23, 3.2.1.37, 3.2.1.74, 3.2.1.91), 1 protein: Hydrolysis of terminal, non-reducing beta-D-glucosyl residues with release of beta-D-glucose.; Hydrolysis of terminal non-reducing beta-D-galactose residues in beta-D-galactosides.; Hydrolysis of (1->4)-beta-D-xylans, to remove successive D-xylose residues from the non-reducing termini.; Hydrolysis of (1->4)-linkages in (1->4)-beta-D-glucans, to remove successive glucose units.; Hydrolysis of (1->4)-beta-D-glucosidic linkages in cellulose and cellotetraose, releasing cellobiose from the non-reducing ends of the chains.
- Endoglucanase E-2 (EC 3.2.1.4), 1 protein: Endohydrolysis of (1->4)-beta-D-glucosidic linkages in cellulose, lichenin and cereal beta-D-glucans.
- Endoglucanase E-4 (EC 3.2.1.4), 1 protein: Endohydrolysis of (1->4)-beta-D-glucosidic linkages in cellulose, lichenin and cereal beta-D-glucans.
- Endoglucanase E-5 (EC 3.2.1.4), 1 protein: Endohydrolysis of (1->4)-beta-D-glucosidic linkages in cellulose, lichenin and cereal beta-D-glucans.
- Endoglucanase C307 (EC 3.2.1.4), 1 protein: Endohydrolysis of (1->4)-beta-D-glucosidic linkages in cellulose, lichenin and cereal beta-D-glucans.
- Endoglucanase G (EC 3.2.1.4), 1 protein: Endohydrolysis of (1->4)-beta-D-glucosidic linkages in cellulose, lichenin and cereal beta-D-glucans.
- Lytic cellulose monooxygenase (EC 1.14.99.54), 1 protein: [(1->4)-beta-D-glucosyl]n+m + reduced acceptor + O2 = [(1->4)-beta-D-glucosyl]m-1-(1->4)-D-glucono-1,5-lactone + [(1->4)-beta-D-glucosyl]n + acceptor + H2O.
